A biochemical reaction

Equation
Acyl-CoA + Sphinganine <=> CoA + Dihydroceramide

Compounds
  CoA (C00010, C21H36N7O16P3S)
  Acyl-CoA (C00040, C22H35N7O17P3SR)
  Sphinganine (C00836, C18H39NO2)
  Dihydroceramide (C12126, C19H38NO3R)

Substrate-product pairs
  CoA / Acyl-CoA (RC00004)
  Sphinganine / Dihydroceramide (RC00064)

Pathways
  Sphingolipid metabolism (map00600)
  Metabolic pathways (map01100)

Modules
  Ceramide biosynthesis (M00094)
  Sphingosine biosynthesis (M00099)

The reaction described above: acyl-CoA:sphingosine N-acyltransferase
KEGG reaction R06517

Enzymes
  sphingosine N-acyltransferase (EC 2.3.1.24)
  sphingoid base N-palmitoyltransferase (EC 2.3.1.291)
  very-long-chain ceramide synthase (EC 2.3.1.297)
  ultra-long-chain ceramide synthase (EC 2.3.1.298)
  sphingoid base N-stearoyltransferase (EC 2.3.1.299)

Orthologs
  very-long-chain ceramide synthase (LAG1, LAC1, K04709): budding yeast LAG1, LAC1
  sphingoid base N-stearoyltransferase (CERS1, LASS1, K04710): human CERS1, CERS3, CERS6, CERS2, CERS4, CERS5
  sphingoid base N-palmitoyltransferase (CERS5_6, LASS5_6, K23727): human CERS6, CERS5
  very-long-chain ceramide synthase (CERS2_4, LASS2_4, K24621): human CERS2, CERS4
  very-long-chain ceramide synthase / ultra-long-chain ceramide synthase (CERS3, LASS3, K24622): human CERS3
  very-long-chain ceramide synthase (LOH1_3, K28194): Arabidopsis LAG13, AT1G26200, LAG1
  ceramide synthase (LOH2, K28195): Arabidopsis LOH2
